Organism: Homo sapiens
Source: Wang, function

Members (5):
1. BCL2L10, BCL2L2, BNIP3, NOTCH2, SOCS3

Category: Anti-apoptosis